L-histidine degradation into L-glutamate in Staphylococcus aureus (strain Mu50 / ATCC 700699)

Class: Amino-acid degradation

Sub-pathway: N-formimidoyl-L-glutamate from L-histidine
Step 1 of 3: Histidine ammonia-lyase, gene hutH (SAV0008), UniProt P64415, EC 4.3.1.3
  L-histidine = trans-urocanate + NH4(+) [RHEA:21232]
  Location: Cytoplasm
Step 2 of 3: Urocanate hydratase, gene hutU (SAV2331), UniProt Q931G1, EC 4.2.1.49
  4-imidazolone-5-propanoate = trans-urocanate + H2O [RHEA:13101]
  Cofactors: NAD(+)
  Location: Cytoplasm
  Function: Catalyzes the conversion of urocanate to 4-imidazolone-5-propionate.
  Evidence for the pathway: by sequence model
Step 3 of 3: Imidazolonepropionase, gene hutI (SAV2330), UniProt P64417, EC 3.5.2.7
  4-imidazolone-5-propanoate + H2O = N-formimidoyl-L-glutamate [RHEA:23660]
  Cofactors: Zn(2+), Fe(3+)
  Location: Cytoplasm
  Evidence for the pathway: by sequence model

Sub-pathway: L-glutamate from N-formimidoyl-L-glutamate (hydrolase route)
Step 1 of 1: Formimidoylglutamase, gene hutG (SAV2334), UniProt P63570, EC 3.5.3.8
  N-formimidoyl-L-glutamate + H2O = formamide + L-glutamate [RHEA:22492]
  Cofactors: Mn(2+)
  Function: Catalyzes the conversion of N-formimidoyl-L-glutamate to L-glutamate and formamide.
  Evidence for the pathway: by sequence model
